# sex comb on midleg-like protein 1
KEGG ortholog K11464
Symbol: SCML1

Pathways
Polycomb repressive complex (map03083)

Functional classification
KEGG Orthology (KO) > Brite Hierarchies > Protein families: genetic information processing > Chromosome and associated proteins
Chromosome and associated proteins > Eukaryotic type > Histone modification proteins > Polycomb repressive complex (PRC) and associated proteins > Canonical PRC1 (PRC1.2/1.4) > PRC1.4 specific proteins

Genes in model organisms
Homo sapiens (human): SCML1

References
Wu HH and Su B. Adaptive evolution of SCML1 in primates, a gene involved in male reproduction. BMC Evol Biol 8:192 (2008) doi:10.1186/1471-2148-8-192
